Penicillin and cephalosporin biosynthesis in Geobacillus icigianus
Subsystem of Kulyashov2020 - Genome-Scale Metabolic Model for Geobacillus icigianus (BioModels BIOMD0000001091), a genome-scale metabolic model of Geobacillus icigianus. It holds 1 reaction and 3 genes.
The model assigns no subsystems; reactions are grouped by the KEGG pathway of their KEGG reaction, so a group may be only a fragment of its pathway.

1. Penicillin hydrolase (BLACT), EC 3.5.2.6
   H2O + Penam <=> H+ + Penicilloic acid  (cytosol)
   Genes: KFX32827.1 and KFX32571.1 and KFX30945.1

Genes: KFX32827.1, KFX32571.1, KFX30945.1